Rethinking Transcription Coupled DNA Repair
Rethinking Transcription Coupled DNA Repair. Venu Kamarthapu, et al. Curr Opin Microbiol. ;24:15-20. PMC4380637, F2

RNAP stalls at a DNA lesion in the transcribed strand and obscures it from repair enzymes. Stalled RNAP is either dislodged (left) or forced to backtrack (right) from the site of damage by Mfd and UvrD, respectively, to initiate the process of TCR.Mfd-dependent pathway: Mfd binds to stalled RNAP and becomes activated. Using its ATP dependent translocase activity it pushes RNAP from behind to eventually terminate the elongation complex. Mfd then recruits UvrAB to the exposed DNA lesion site. Repair then proceeds as in GGR.UvrD-dependent pathway: Monomeric UvrD and NusA associate with RNAP throughout elongation. The SOS response triggers rapid UvrD accumulation leading to its dimerization in the elongation complex, which starts its ATP-dependent helicase activity. Activated UvrD in collaboration with NusA, pulls RNAP backwards, away from the lesion site. UvrD and NusA then recruit the UvrAB complex to the site of damage. Repair then proceeds as in GGR. In UvrD-dependent TCR transcription can resume shortly after repair has been accomplished, whereas Mfd-dependent TCR results in transcription termination.
